# Vitamin B6 metabolism

Organism: Saccharomyces cerevisiae S288C
Source: YMDB

## Reactions of these enzymes among the pathway's metabolites
1. water + O-Phospho-4-hydroxy-L-threonine => phosphate + 4-Hydroxy-L-threonine; enzyme: Threonine synthase (THR4)

## Proteins
Putative pyridoxal reductase (YPR127W, Q06494); Pyridoxamine 5'-phosphate oxidase (PDX3, YBR035C, P38075); Phosphoserine aminotransferase (SER1, YOR184W, P33330); Putative pyridoxal kinase BUD16 (BUD16, YEL029C, P39988); Putative pyridoxal kinase BUD17 (BUD17, YNR027W, P53727); Threonine synthase (THR4, YCR053W, P16120)

## Metabolites
Pyridoxine; D-Glyceraldehyde 3-phosphate; Oxoglutaric acid; Pyruvic acid; D-Erythrose 4-phosphate; Succinic acid semialdehyde; Glycolaldehyde; O-Phospho-4-hydroxy-L-threonine; Pyridoxal 5'-phosphate; 2-Oxo-3-hydroxy-4-phosphobutanoic acid; Pyridoxal; Pyridoxamine 5'-phosphate; Pyridoxine 5'-phosphate; 4-Hydroxy-L-threonine; 4-Pyridoxolactone; Pyridoxamine; D-ribulose 5-phosphate; succinate semialdehyde; D-Alanine; pyruvate; 2-methylpyridine